MIBiG BGC0001644: lacunalide A, lacunalide B

Organism: Gynuella sunshinyii YC6258 (NCBI taxon 1445510)
Biosynthetic class: PKS
Locus: CP007142.1, positions 3836738-3965219
Annotation: completeness unknown, quality questionable.

Compounds
lacunalide A: C54H98O14, 970.6957 Da; SMILES C[C@@H]1[C@@H](C[C@H](C[C@@H](C[C@H](C[C@@H](C[C@H](CC=C(C=CC(=O)O[C@@H](CC=CCCCCCC[C@H](CCC[C@H](CCC[C@H](CC=C([C@H]1O)C)O)O)O)[C@@H](C)[C@@H](CCCCC[C@@H](C)O)O)C)O)O)O)O)O)O; database ids pubchem:139591548
lacunalide B: C53H96O14, 956.6800 Da; SMILES C[C@@H]1[C@@H](C[C@H](C[C@@H](C[C@H](C[C@@H](C[C@H](CC=C(C=CC(=O)O[C@@H](CC=CCCCCCC[C@H](CCC[C@H](CCC[C@H](CC=C[C@H]1O)O)O)O)[C@@H](C)[C@@H](CCCCC[C@@H](C)O)O)C)O)O)O)O)O)O; database ids pubchem:139591549

Genes, in cluster order
YC6258_03664 (AJQ95700.1; 376 aa, - strand): (acyl-carrier-protein) S-malonyltransferase. predicted role: biosynthetic; domain order PKS_AT; EC 2.3.1.39
YC6258_03665 (AJQ95701.1; 64 aa, + strand): hypothetical Protein
YC6258_03666 (AJQ95702.1; 404 aa, - strand): arabinose efflux permease. predicted role: transport
YC6258_03667 (AJQ95703.1; 461 aa, - strand): dioxygenases-like 2-nitropropane dioxygenase. predicted role: biosynthetic, additional; EC 2.3.1.39, 1.3.1.9
YC6258_03668 (AJQ95704.1; 2848 aa, - strand): polyketide synthase modules-related protein. predicted role: biosynthetic; domain order PP-binding - PP-binding - PKS_KS(Trans-AT-KS) - Trans-AT_docking - PKS_DH2 - PKS_KR - PP-binding - PKS_KS(Trans-AT-KS) - Trans-AT_docking - PP-binding - Thioesterase
YC6258_03669 (AJQ95705.1; 6210 aa, - strand): polyketide synthase modules-related protein. predicted role: biosynthetic; domain order PKS_KR - PP-binding - PKS_KS(Trans-AT-KS) - Trans-AT_docking - PKS_KR - PKS_PP - PKS_KS(Trans-AT-KS) - Trans-AT_docking - PKS_KR - PKS_PP - PKS_KS(Trans-AT-KS) - Trans-AT_docking - PKS_KR - PP-binding - PKS_KS(Trans-AT-KS) - Trans-AT_docking - PKS_DH2 - PKS_KR - cMT; EC 2.3.1.39
YC6258_03670 (AJQ95706.1; 8529 aa, - strand): polyketide synthase modules-related protein. predicted role: biosynthetic; domain order PP-binding - PKS_KS(Trans-AT-KS) - Trans-AT_docking - PKS_KR - PKS_PP - PKS_KS(Trans-AT-KS) - Trans-AT_docking - PKS_DH2 - PKS_KR - cMT - PP-binding - PKS_KS(Trans-AT-KS) - Trans-AT_docking - PKS_DH2 - PKS_KR - cMT - PKS_PP - PKS_PP - PKS_KS(Trans-AT-KS) - Trans-AT_docking - PKS_KR - PP-binding - PKS_KS(Trans-AT-KS) - Trans-AT_docking - PKS_KR - PKS_PP - PKS_KS(Trans-AT-KS) - Trans-AT_docking; EC 2.3.1.39
YC6258_03671 (AJQ95707.1; 4172 aa, - strand): polyketide synthase modules-related protein. predicted role: biosynthetic; domain order PP-binding - PKS_KS(Trans-AT-KS) - Trans-AT_docking - PKS_DH2 - PKS_KR - PKS_PP - PKS_KS(Trans-AT-KS) - Trans-AT_docking - PKS_PP - PKS_KS(Trans-AT-KS) - Trans-AT_docking - PKS_DH2 - PKS_KR; EC 2.3.1.39
YC6258_03672 (AJQ95708.1; 13859 aa, - strand): polyketide synthase modules-related protein. predicted role: biosynthetic; domain order PKS_KS(Trans-AT-KS) - Trans-AT_docking - PKS_KR - PKS_PP - PKS_KS(Trans-AT-KS) - Trans-AT_docking - PKS_DH2 - PKS_KR - PP-binding - PKS_KS(Trans-AT-KS) - Trans-AT_docking - PKS_DH2 - PKS_KR - PKS_PP - PP-binding - PKS_KS(Trans-AT-KS) - Trans-AT_docking - PKS_DH2 - PKS_KR - cMT - PKS_PP - PKS_KS(Trans-AT-KS) - Trans-AT_docking - PKS_KR - PKS_PP - PKS_KS(Trans-AT-KS) - Trans-AT_docking - PKS_DH2 - PKS_KR - ACP - PKS_KS(Trans-AT-KS) - Trans-AT_docking - PKS_DH2 - PKS_KR - PKS_PP - PKS_KS(Trans-AT-KS) - Trans-AT_docking - PKS_DH2 - PKS_PP - PKS_KS(Trans-AT-KS) - Trans-AT_docking - PKS_DH2 - PKS_KR - PKS_PP - PKS_KS(Trans-AT-KS) - Trans-AT_docking; EC 2.3.1.39
YC6258_03673 (AJQ95709.1; 199 aa, - strand): putative site-specific integrase-resolvase
YC6258_03674 (AJQ95710.1; 61 aa, - strand): hypothetical Protein
YC6258_03675 (AJQ95711.1; 43 aa, - strand): hypothetical Protein
YC6258_03676 (AJQ95712.1; 1093 aa, + strand): ATPase involved in DNA replication initiation
YC6258_03677 (AJQ95713.1; 359 aa, - strand): hypothetical Protein
YC6258_03678 (AJQ95714.1; 238 aa, - strand): hypothetical Protein
YC6258_03679 (AJQ95715.1; 1569 aa, - strand): rhs family protein
YC6258_03680 (AJQ95716.1; 58 aa, - strand): hypothetical Protein
YC6258_03681 (AJQ95717.1; 342 aa, - strand): polyketide synthase modules-related protein. predicted role: biosynthetic; domain order PKS_AT; EC 2.3.1.39
YC6258_03682 (AJQ95718.1; 255 aa, - strand): dehydrogenases with different specificities (related to short-chain alcohol dehydrogenase). predicted role: biosynthetic, additional; EC 1.1.1.50
YC6258_03683 (AJQ95719.1; 51 aa, - strand): hypothetical Protein
YC6258_03684 (AJQ95720.1; 486 aa, - strand): NAD-dependent aldehyde dehydrogenase. predicted role: biosynthetic, additional; domains Aldedh; EC 1.2.1.28

References: PMID 30025185